Mitogen-activated protein kinase kinase kinase kinase 4 (gene MAP4K4, UniProt O95819, HMDBP01495, locus 2q11.2-q12); also called HPK/GCK-like kinase HGK, MAPK/ERK kinase kinase kinase 4, MEK kinase kinase 4, MEKKK 4, Nck-interacting kinase

Organism: Homo sapiens
EC: 2.7.11.1
General function: Involved in small GTPase regulator activity
Specific function: Serine/threonine kinase that may play a role in the response to environmental stress and cytokines such as TNF-alpha. Appears to act upstream of the JUN N-terminal pathway
Domains: Pkinase (PF00069), CNH (PF00780)

Associated metabolites
Magnesium; Adenosine triphosphate; ADP

Gene Ontology
Function: protein serine/threonine kinase activity; protein kinase activity; enzyme regulator activity; nucleoside-triphosphatase regulator activity; gtpase regulator activity; small gtpase regulator activity; atp binding; adenyl ribonucleotide binding; adenyl nucleotide binding; purine nucleoside binding; nucleoside binding; kinase activity; transferase activity, transferring phosphorus-containing groups; transferase activity; binding; catalytic activity
Process: protein amino acid phosphorylation; phosphorylation; phosphate metabolic process; phosphorus metabolic process; cellular metabolic process; metabolic process

References
PMID 18669648, PMID 19690332, PMID 18691976, PMID 19369195, PMID 15302935, PMID 17525332, PMID 17974005, PMID 18220336, PMID 17344846, PMID 17192257, PMID 9734811, PMID 9890973, PMID 12612079, PMID 12387898